OptFlux repository model iCyp752: Galactose metabolism
Organism: an organism that the file does not name
4 reactions and 4 genes.
The model file names no subsystems; reactions are grouped by the subsystem or pathway that their identifiers have in BiGG, VMH, KEGG or MetaCyc, so a group may be only a fragment of its pathway.

1. UDPglucose 4-epimerase (rxn00214), EC 5.1.3.2
   UDP-glucose ⇌ UDP-galactose  (cytosol)
   Genes: PCC8801_0043 or PCC8801_4141

2. UDPglucose:alpha-D-galactose-1-phosphate uridylyltransferase (rxn00701), EC 2.7.7.12
   UDP-glucose + D-Galactose 1-phosphate ⇌ UDP-galactose + Glucose-1-phosphate  (cytosol)
   Genes: PCC8801_3370

3. alpha-D-Glucoside glucohydrolase (rxn00817), EC 3.2.1.20
   H2O + Melibiose → D-Glucose + Galactose  (cytosol)
   Genes: PCC8801_1944

4. alpha-D-Glucoside glucohydrolase (rxn00575), EC 3.2.1.20
   H2O + Sucrose → D-Fructose + D-Glucose  (cytosol)
   Genes: PCC8801_1944